Pathway: tetrahydrofolate interconversion
Organism: Prochlorococcus marinus (strain NATL2A)

Class: One-carbon metabolism

Member: Bifunctional protein FolD, gene folD (PMN2A_0682), UniProt Q46K05, EC 1.5.1.5, 3.5.4.9
  (6R)-5,10-methylene-5,6,7,8-tetrahydrofolate + NADP(+) = (6R)-5,10-methenyltetrahydrofolate + NADPH [RHEA:22812]
  (6R)-5,10-methenyltetrahydrofolate + H2O = (6R)-10-formyltetrahydrofolate + H(+) [RHEA:23700]
  Function: Catalyzes the oxidation of 5,10-methylenetetrahydrofolate to 5,10-methenyltetrahydrofolate and then the hydrolysis of 5,10-methenyltetrahydrofolate to 10-formyltetrahydrofolate.
  Evidence for the pathway: by sequence model
Member: Serine hydroxymethyltransferase, gene glyA (PMN2A_1624), UniProt Q46HB6, EC 2.1.2.1
  (6R)-5,10-methylene-5,6,7,8-tetrahydrofolate + glycine + H2O = (6S)-5,6,7,8-tetrahydrofolate + L-serine [RHEA:15481]
  Cofactors: pyridoxal 5'-phosphate
  Location: Cytoplasm
  Evidence for the pathway: by sequence model
